Organism: Homo sapiens

Complexes listed under this subunit:
[this subunit] x2 [PDB; PDB:3t6b]
AGT, [this subunit] [PDB; PDB:5e2q]
PENK, [this subunit] [PDB; PDB:5e3a, PDB:5e33]
HT_DM_Cluster139: EBAG9, RHPN2, RHPN1, [this subunit] [Compleat; PMID 22036573]

Subunit: DPP3